Cycloaraloside C
KEGG compound C17791

Properties:
* Formula: C41H68O14
* Exact mass: 784.4609
* Mol weight: 784.97

Cross-references:
* PubChem: 163311816
